OptFlux repository model iCM925: Pantothenate and CoA biosynthesis /// Valine, leucine and isoleucine biosynthesis /// Valine, leucine and isoleucine degradation
Organism: an organism that the file does not name
1 reaction and 2 genes.

- akg + val-L <=> 3mob + glu-L in the cytoplasm. Valine transaminase (EC 2.6.1.42, 2.6.1.6), encoded by Cbei_1043 or Cbei_4313.

Genes: Cbei_1043, Cbei_4313